PPP2R4: innate immunity interactions
Curated in InnateDB. Organism: Homo sapiens.

GSK3B, PPP3CB, PPP2R4 forms a complex (complex assembly). anti bait coimmunoprecipitation, epithelial cell, neuroblastoma cell line, PMID 19659461
PRKCA and PPP2R4 physically associate with PIN1 (physical association). anti bait coimmunoprecipitation, eosinophilic myeloblast, peripheral blood, PMID 18188456